Reaction: (3S,5R,6R)-3,5-dihydroxy-6,7-didehydro-5,6-dihydro-12'-apo-beta-caroten-12'-al (MNXM1104489) + 2-trans,4-trans-xanthoxin (MNXM722817) = all-trans-neoxanthin (MNXM1371444) + O2 (MNXM735438)
Mass and charge balanced.
Compounds:
- (3S,5R,6R)-3,5-dihydroxy-6,7-didehydro-5,6-dihydro-12'-apo-beta-caroten-12'-al (MNXM1104489; chebi:34596), C25H34O3, charge 0, SMILES C/C(C=O)=C\C=C\C=C(C)\C=C\C=C(/C)C=C=C1C(C)(C)C[C@H](O)C[C@@]1(C)O
- 2-trans,4-trans-xanthoxin (MNXM722817; chebi:91126), C15H22O3, charge 0, SMILES CC(/C=C/[C@@]12O[C@]1(C)C[C@@H](O)CC2(C)C)=C\C=O
- all-trans-neoxanthin (MNXM1371444; chebi:32446), C40H56O4, charge 0, SMILES C/C(C=C=C1C(C)(C)C[C@H](O)C[C@@]1(C)O)=C\C=C\C(C)=C\C=C\C=C(C)\C=C\C=C(C)\C=C\[C@@]12O[C@]1(C)C[C@@H](O)CC2(C)C
- O2 (MNXM735438; chebi:15379), O2, charge 0, SMILES O=O

The same reaction in each source database:
- MetaCyc: trans-neoxanthin + dioxygen => 2-trans,4-trans-xanthoxin + (3S,5R,6R)-3,5-dihydroxy-6,7-didehydro-5,6-dihydro-12'-apo-beta-caroten-12'-al
- ModelSEED: O2 + trans-neoxanthin = C25-Allenic-apo-aldehyde + 2-trans,4-trans-xanthoxin

Names: 9-trans-epoxycarotenoid dioxygenase; RXN-13419.c
EC numbers: 1.13.11; 1.13.11.-
Source identifiers: MetaCyc RXN-13419, ModelSEED rxn23660
MetaNetX MNXR140318
